Kinetic measurements of one enzymatic reaction
Trypanosoma cruzi: cruzipain (EC 3.4.22.51).
  - forward direction; rate law Michaelis-Menten; recombinant; pH 6.5, 30 °C; Km(2-Aminobenzoyl-HLRFSKQ-N-(2,4-dinitrophenyl)ethylenediamine) 2.1e-06 M, kcat/Km(2-Aminobenzoyl-HLRFSKQ-N-(2,4-dinitrophenyl)ethylenediamine) 2.667e+06 M^-1 s^-1, kcat 5.6 s^-1

Reaction: H2O + 2-Aminobenzoyl-HLRFSKQ-N-(2,4-dinitrophenyl)ethylenediamine <-> 2-Aminobenzoyl-HLR + FSKQ-N-(2,4-dinitrophenyl)ethylenediamine (SABIO-RK)